Curated chemical-gene interactions, Comparative Toxicogenomics Database
Organism: Mus musculus

The compound results in increased expression of mRNA:
- Adam8, Adamts4, Afp, Alcam, Aldh3a1, Ank, Anln, Anxa8, Apcdd1, Arhgap11a, Arhgap22, Arrdc3, Asf1b, Birc5, Btg2, C1s1, Calr3, Casp3, Ccl2, Ccl8, Ccna2, Ccnb2, Cd300lb, Cd48, Cda, Cdc45, Cdc6, Cdca8, Cdkn1a, Cdt1, Cenpu, Cep43, CES3, Chac1, Ckap2, Cntn1, Cpox, Crebl2, Cx3cl1, Cyp1a1, Cyp1b1, Depdc1b, Dmp1, Dnajb9, Dusp1, Dusp4, Dusp6, E2f7, E2f8, Eda2r, Emp1, Ereg, Espl1, Etv1, Etv5, Exo1, Fignl1, Fosl1, Fut8, Fxyd5, Gadd45a, Gas2l3, Gcat, Gch1, Gchfr, Gins4, Gja1, Gnb4, Gpc1, Gpnmb, Gsdme, Gtse1, H2-D1, Hba-a1, Higd1a, Hmga1, Hmga2, Hmmr, Ier3, Ifi30, Il12rb1, Il1rl1, Iqgap3, Jun, Kcnk2, Kcnn4, Kif2c, Kitl, Klhdc8a, Krt7, Lgals2, Lif, Lmnb1, Lrr1, Lrrc8d, Ly6a, Ly6c1, Ly6e, Malat1, Mcm3, Mcm5, Mmp13, Mmp3, Mmp9, Msln, Myo1c, Ncapg2, Ncf4, Ndc80, Neil3, Niban1, Nolc1, Nqo1, Nupr1, Ormdl3, Pbk, Pdrg1, Phex, Phf11d, Pola1, Ppp1r15a, Psrc1, Ptgs2, Ptpn6, Pvr, Rad51, Rad51ap1, Rad54l, Rassf1, Rbm3, Rbpj, Rfc3, Rfc4, Rrm2, Rsad2, Rtp4, Sema5a, Sema6d, Sema7a, Shcbp1, Skic8, Slc16a6, Slfn2, Slfn9, Slpi, Spag5, Spc25, Tapbpl, Tenm4, Tiparp (PMID 20713471)
- Tk1, Tm4sf1, Tnfrsf9, Tnnt2, Top2a, Tpd52, Trib2, Tspan8, Ube2c, Upp1, Xdh, Zbp1, Zfand2a (PMID 20713471)
- Aadat, Ddit3, Ftl1, Hsd17b4, Pgam2, Prdx1, Saa3, Serpine1 (PMID 22016648)

The compound results in decreased expression of mRNA:
- Adamts1, Adgrl2, Ankrd37, Aspn, Ccn1, Col5a2, Dyrk2, Eif1a, Fdps, Qtman, H1f0, H2ax, H3f3b, H4c8, H4c9, Hacd2, Hmgcs1, Jarid2, L3mbtl3, Mvd, Nrep, Ogn, P2rx7, Pard3, Pcdh18, Pcdh7, Pcdhb22, Ptgfr, Ptx3, Rbmx, Rngtt, Sema3c, Sqle, Stag1, Tbx18, Tcp11l2, Tcstv6a, Tecrl, Trp63, Usp17la, Zfp352, Zscan4c (PMID 20713471)
- Dnaja2, Fabp4, Hsp90ab1, Oat, Prdx3, Sod1, Timp2 (PMID 22016648)

The compound results in increased mutagenesis of gene:
- Tk1 (PMID 6694660)

Compound: 2,4-diaminotoluene (MeSH C010914)
